Candidate Homo sapiens genes, from OCR of the figure and alias matching: HAPLN1, SLC6A8, CPS1, CYP21A2, PM20D1, TMEM37, SACM1L

Caption: Utilization of selected BDPs for terpenoid production in S. cerevisiae. (A) Miltiradiene biosynthesis and production under selected BDPs. The biosynthetic pathway (left) shows sequential conversion of GGPP to miltiradiene by CPS and MilS, which were co-expressed divergently under BDPs (gene construct shown on the right). To enhance production titer, CPS is fused with ERG20(F96C), a mutant form of the farnesyl diphosphate synthase gene denoted as ERG20*, which encodes an enzyme possessing GGPP synthase activity. The bar chart (right) presents miltiradiene titers across different BDPs with varying promoter orientation and strength. (B) β-Carotene biosynthesis and promoter-dependent production under selected BDPs. The biosynthetic pathway (left) involves phytoene synthase/lycopene cyclase (crtYB) and phytoene desaturase (crtI), which were co-expressed divergently under BDPs (gene construct shown on the right). Feedback inhibition by lycopene (red) limits crtYB activity, necessitating fine-tuning of metabolic flux. The bar chart (right) displays total carotenoids (dark orange) and β-carotene (light orange) yields under various BDPs. Yeast spotting assays visually indicate carotenoid accumulation, with stronger pigmentation reflecting higher production. Error bars represent the standard deviation of three biological replicates, with individual data points shown as circles
Paper: Unraveling the regulatory dynamics of bidirectional promoters for modulating gene co-expression and metabolic flux in Saccharomyces cerevisiae. Zimo Jin, et al. Nucleic Acids Res. 2025 Jun 24;53(11). PMC12159744, F3
Pathway figure: Utilization of selected BDPs for terpenoid production in S
